Thiram
organism not stated, Comparative Toxicogenomics Database, MeSH D013893

Thiram affects the expression of:
- PLAUR, SERPINE1 (PMID 21788198)

Thiram results in decreased expression of:
- CCL2 (PMID 21788198)
